Reaction: NAD+ + 6-Deoxysorbitol <-> Unknown + NADH + H+ (SABIO-RK)

Ovis aries: L-iditol 2-dehydrogenase (EC 1.1.1.14), SORD (P07846). Source: Substrate specificity of sheep liver sorbitol dehydrogenase (PMID 9461546).
  6-Deoxysorbitol + NAD+ => H+ + NADH + Unknown; tissue liver; pH 7.4, 23.5 °C; concentration(6-Deoxysorbitol) 0.00022 to 0.0055 M, Km(6-Deoxysorbitol) 0.0011 M, kcat 3.1 s^-1, concentration(NAD+) 0.001 M, kcat/Km(6-Deoxysorbitol) 2.818e+06 M^-1 s^-1
  6-Deoxysorbitol + NAD+ => NADH + H+ + Unknown; tissue liver; pH 9.9, 23.5 °C; concentration(6-Deoxysorbitol) 0.00014 to 0.0035 M, concentration(NAD+) 0.001 M, kcat 6.3 s^-1, Km(6-Deoxysorbitol) 0.0007 M, kcat/Km(6-Deoxysorbitol) 9e+06 M^-1 s^-1